A KEGG ortholog group

[Reactions catalysed]
* Toluate + Oxygen + NADH + H+ <=> cis-1,2-Dihydroxy-4-methylcyclohexa-3,5-diene-1-carboxylate + NAD+ (R05290)
* Toluate + Oxygen + NADPH + H+ <=> cis-1,2-Dihydroxy-4-methylcyclohexa-3,5-diene-1-carboxylate + NADP+ (R05291)
* o-Toluate + Oxygen + NADH + H+ <=> 1,2-Dihydroxy-6-methylcyclohexa-3,5-dienecarboxylate + NAD+ (R05428)
* Benzoate + NADH + H+ + Oxygen <=> (1R,6S)-1,6-Dihydroxycyclohexa-2,4-diene-1-carboxylate + NAD+ (R05621)
* Benzoate + NADPH + H+ + Oxygen <=> (1R,6S)-1,6-Dihydroxycyclohexa-2,4-diene-1-carboxylate + NADP+ (R05622)
* m-Methylbenzoate + NADH + Oxygen + H+ <=> 1,6-Dihydroxy-5-methylcyclohexa-2,4-dienecarboxylate + NAD+ (R05665)
* 2-Fluorobenzoate + NADH + H+ + Oxygen <=> 2-Fluorocyclohexadiene-cis,cis-1,2-diol-1-carboxylate + NAD+ (R08100)
* 2-Fluorobenzoate + NADH + H+ + Oxygen <=> 6-Fluorocyclohexadiene-cis,cis-1,2-diol-1-carboxylate + NAD+ (R08101)
* 3-Fluorobenzoate + NADH + Oxygen + H+ <=> 3-Fluorocyclohexadiene-cis,cis-1,2-diol-1-carboxylate + NAD+ (R08108)
* 3-Fluorobenzoate + NADH + H+ + Oxygen <=> 5-Fluorocyclohexadiene-cis,cis-1,2-diol-1-carboxylate + NAD+ (R08109)
* 4-Fluorobenzoate + NADH + H+ + Oxygen <=> 4-Fluorocyclohexadiene-cis,cis-1,2-diol-1-carboxylate + NAD+ (R08110)

[Pathways]
* Benzoate degradation (map00362)
* Fluorobenzoate degradation (map00364)
* Xylene degradation (map00622)
* Metabolic pathways (map01100)
* Microbial metabolism in diverse environments (map01120)
* Degradation of aromatic compounds (map01220)

[Modules]
* Benzoate degradation, benzoate => catechol / methylbenzoate => methylcatechol (M00551)

[Functional classification]
* Dioxygenases [br01602.html] > Dioxygenases in aromatic ring cleavage

The ortholog described above: benzoate/toluate 1,2-dioxygenase reductase component
KEGG ortholog K05784
Symbol: benC-xylZ
EC: 1.18.1.-

[Genes in model organisms]
* Pseudomonas aeruginosa PAO1: xylZ

[Cross-references]
* COG: COG0633 COG1018

[References]
* Neidle E et al. cis-diol dehydrogenases encoded by the TOL pWW0 plasmid xylL gene and the Acinetobacter calcoaceticus chromosomal benD gene are members of the short-chain alcohol dehydrogenase superfamily. Eur J Biochem 204:113-20 (1992) PMID:1740120
* Harayama S et al. Potential DNA slippage structures acquired during evolutionary divergence of Acinetobacter calcoaceticus chromosomal benABC and Pseudomonas putida TOL pWW0 plasmid xylXYZ, genes encoding benzoate dioxygenases. J Bacteriol 173:7540-8 (1991) PMID:1938949
